Organism: Homo sapiens

Receptors in cell-cell communication lists:
1. TGFBR3 (Transforming growth factor beta receptor type 3): listed by Baccin 2019 (via LIANA), CellPhoneDB (via LIANA), CellPhoneDB v5, CellTalkDB, Cellinker (via LIANA), ConnectomeDB2025, EMBRACE (via LIANA), Guide to Pharmacology (via LIANA), LIANA consensus, LRdb, NicheNet v1, NicheNet v2, OmniPath ligrecextra, Pavlicev 2017, Qiao 2014, Ramilowski 2015, Raredon 2019, connectomeDB2020, iTALK; Signaling by Transforming growth factor; ligand-receptor; secreted ligand; literature supported; stimulation; growth factor; TGFB; PMID 7935686, 11382746, 19842711, 10519421, 11323414, 11278442, 9312157, 8106553
2. TGFBR1 (TGF-beta receptor type-1): listed by Baccin 2019 (via LIANA), CellCall (via LIANA), CellTalkDB, ConnectomeDB2025, EMBRACE (via LIANA), Guide to Pharmacology (via LIANA), HPMR (via LIANA), Kirouac 2010 (via LIANA), LRdb, NicheNet v1, NicheNet v2, OmniPath ligrecextra, Pavlicev 2017, Qiao 2014, Ramilowski 2015, Raredon 2019, connectomeDB2020, iTALK; secreted ligand; literature supported; stimulation; growth factor; TGFB; PMID 12809600, 8235612, 39095854, 40011426, 7852346, 20207738, 11323414, 10187774, 8047140, 26194464, 22703233, 15597342, 7706250, 22326956
3. TGFBR2 (TGF-beta receptor type-2): listed by Baccin 2019 (via LIANA), CellCall (via LIANA), CellTalkDB, ConnectomeDB2025, EMBRACE (via LIANA), Guide to Pharmacology (via LIANA), HPMR (via LIANA), LRdb, NicheNet v1, NicheNet v2, OmniPath ligrecextra, Pavlicev 2017, Qiao 2014, Ramilowski 2015, Raredon 2019, connectomeDB2020, iTALK; secreted ligand; inferred from the human pair; literature supported; stimulation; growth factor; TGFB; PMID 10716993, 12809600, 7935686, 7706250, 19050695, 19109155, 16200688, 7852346, 23784029, 7594497, 18382895, 11157754, 35443807, 8047140, 15265520, 12729750, 21441952, 19732719, 24132110, 16572188, 9261125, 20860622, 26192618, 16446785, 16424049, 18490733, 26966341, 21278795, 9311995, 22874531, 23034983, 19010789, 21041659, 20060931, 15034927, 20207738, 11382746, 17404308, 11323414, 21054789, 19920116, 15761153, 22703233, 7878020, 21372296, 22710166, 11792802, 24403530, 10026191, 18855897, 18423981, 21900405, 2871107, 17673906, 9865696, 11278410, 10678166, 20616810, 23331499, 15653932, 22315516, 1333888, 17979848, 21071413, 16127449, 8389764, 12154066, 18922473, 21614932, 11274345, 8242742, 26194464, 15003992, 21098712, 22943793, 23070005, 1310899, 17934056, 19038247, 15548370, 22949611, 24336330, 8515656, 20519943, 17070508, 12738796, 12767520, 15099563, 17768418, 11279127, 11013220, 15761148, 14557817, 20538542, 20644162, 19747910, 8106553, 12724770, 7521335, 15282297, 12717440, 18758450, 26201938, 16474430, 20856203, 11133108
4. ACVRL1 (Activin receptor type-1-like): listed by Baccin 2019 (via LIANA), CellTalkDB, Cellinker (via LIANA), ConnectomeDB2025, EMBRACE (via LIANA), HPMR (via LIANA), LIANA consensus, LRdb, NicheNet v1, NicheNet v2, OmniPath ligrecextra, Qiao 2014, Ramilowski 2015, Raredon 2019, connectomeDB2020, iTALK; secreted ligand; inferred from the human pair; literature supported; growth factor; TGFB; PMID 10716993, 10187774, 18333754
5. ENG (Endoglin): listed by Baccin 2019 (via LIANA), CellTalkDB, Cellinker (via LIANA), EMBRACE (via LIANA), LIANA consensus, LRdb, NicheNet v1, NicheNet v2, OmniPath ligrecextra, Qiao 2014, Ramilowski 2015, connectomeDB2020, iTALK; secreted ligand; literature supported; predicted; growth factor; PMID 12015308, 8655583, 9872992, 16189514
6. ITGB8 (Integrin beta-8): listed by CellTalkDB, Cellinker (via LIANA), ConnectomeDB2025, EMBRACE (via LIANA), LIANA consensus, LRdb, NicheNet v1, NicheNet v2, OmniPath ligrecextra, Qiao 2014, Ramilowski 2015, connectomeDB2020, iTALK; secreted ligand; literature supported; predicted; growth factor; PMID 11970960, 27033701, 31955848, 22278742, 28117447, 36008481, 12415008, 25383667, 33961781, 25617764, 16189514, 31792290
7. SDC2 (Syndecan-2): listed by Baccin 2019 (via LIANA), CellTalkDB, Cellinker (via LIANA), ConnectomeDB2025, EMBRACE (via LIANA), LIANA consensus, LRdb, NicheNet v1, NicheNet v2, OmniPath ligrecextra, Ramilowski 2015, connectomeDB2020, iTALK; secreted ligand; inferred from the human pair; literature supported; predicted; growth factor; PMID 14976204
8. ITGAV (Integrin alpha-V): listed by CellTalkDB, Cellinker (via LIANA), ConnectomeDB2025, EMBRACE (via LIANA), LRdb, NicheNet v1, NicheNet v2, OmniPath ligrecextra, Qiao 2014, Ramilowski 2015, connectomeDB2020, iTALK; secreted ligand; literature supported; predicted; growth factor; PMID 11970960, 25383667, 27033701, 28117447, 31955848, 22278742, 36008481, 12415008, 25617764, 31792290, 21677751
9. ITGB6 (Integrin beta-6): listed by CellTalkDB, Cellinker (via LIANA), ConnectomeDB2025, LRdb, NicheNet v1, NicheNet v2, OmniPath ligrecextra, Qiao 2014, Ramilowski 2015, connectomeDB2020, iTALK; secreted ligand; literature supported; predicted; growth factor; PMID 10025398, 25383667, 28117447, 22278742, 12415008, 27033701, 25617764, 31955848, 31792290
10. TGFBR1+TGFBR2: listed by CellCall (via LIANA), CellChatDB (via LIANA), CellChatDB v2, CellPhoneDB (via LIANA), CellPhoneDB v5, ICELLNET (via LIANA), ICELLNET v2, LIANA consensus, OmniPath ligrecextra; TGFb signalling; secreted signaling; KEGG: hsa04350; Signaling by Transforming growth factor; ligand-receptor; Cytokine: TGF; stimulation; PMID 7693660, 1333888, 8242743
11. CXCR4 (C-X-C chemokine receptor type 4): listed by Baccin 2019 (via LIANA), CellTalkDB, EMBRACE (via LIANA), LIANA consensus, LRdb, OmniPath ligrecextra, Ramilowski 2015, iTALK; putative; growth factor; PMID 32196115
12. CAV1 (Caveolin-1): listed by CellTalkDB, EMBRACE (via LIANA), LIANA consensus, LRdb, OmniPath ligrecextra, Ramilowski 2015, iTALK; putative; growth factor; PMID 32196115, 21829547, 31382626
13. ITGB1 (Integrin beta-1): listed by CellTalkDB, ConnectomeDB2025, LIANA consensus, LRdb, NicheNet v1, NicheNet v2, OmniPath ligrecextra; predicted; PMID 12415008, 28117447, 22278742, 25383667, 19115199, 27033701, 25617764, 31955848, 31792290
14. ITGB3 (Integrin beta-3): listed by CellTalkDB, LIANA consensus, LRdb, NicheNet v1, NicheNet v2, OmniPath ligrecextra; predicted; PMID 32196115, 28117447, 22278742, 12415008, 25383667, 27033701, 25617764, 31955848, 31792290
15. CD109 (CD109 antigen): listed by EMBRACE (via LIANA), LRdb, OmniPath ligrecextra, Ramilowski 2015, iTALK; putative; growth factor
16. ITGB5 (Integrin beta-5): listed by CellTalkDB, LIANA consensus, LRdb, NicheNet v1, OmniPath ligrecextra; predicted; PMID 32196115
17. ACVR1B+TGFBR2: listed by CellChatDB (via LIANA), CellChatDB v2, Cellinker (via LIANA), LIANA consensus; TGFb signalling; secreted signaling; PMID 27449815
18. ACVR1C+TGFBR2: listed by CellChatDB (via LIANA), CellChatDB v2, Cellinker (via LIANA), LIANA consensus; TGFb signalling; secreted signaling; PMID 27449815
19. EGFR (Epidermal growth factor receptor): listed by CellPhoneDB (via LIANA), CellTalkDB, LIANA consensus, NicheNet v1; predicted; PMID 32103204
20. ITGAV+ITGB6: listed by Baccin 2019 (via LIANA), CellPhoneDB (via LIANA), CellPhoneDB v5, LIANA consensus; Signaling by Transforming growth factor; ligand-receptor
21. VASN (Vasorin): listed by ConnectomeDB2025, ICELLNET v2, LIANA consensus, connectomeDB2020; secreted ligand; PMID 30252131, 15247411, 21170088
22. ACVR1+TGFBR1+TGFBR2: listed by CellChatDB (via LIANA), CellChatDB v2, LIANA consensus; TGFb signalling; secreted signaling; PMID 29376829
23. ACVR1+TGFBR2: listed by CellPhoneDB (via LIANA), LIANA consensus, OmniPath ligrecextra
24. SMAD3 (SMAD family member 3): listed by CellTalkDB, LRdb, OmniPath ligrecextra; stimulation; PMID 32196115, 21557273, 28756206, 24075003, 24485922, 26297431, 24899689
25. ITGA8 (Integrin alpha-8): listed by ConnectomeDB2025, NicheNet v1; predicted; PMID 12415008
26. LPP (Lipoma-preferred partner): listed by Cellinker (via LIANA), LIANA consensus
27. VTN (Vitronectin): listed by NicheNet v1, Qiao 2014; predicted
28. ACVR1 (Activin receptor type-1): listed by ConnectomeDB2025; PMID 29376829
29. ACVR1+TGFBR1: listed by Cellinker (via LIANA)
30. APP (Amyloid-beta precursor protein): listed by NicheNet v2
31. BAMBI (BMP and activin membrane-bound inhibitor homolog): listed by NicheNet v1; predicted
32. BMPR1A (Bone morphogenetic protein receptor type-1A): listed by NicheNet v1; predicted
33. CDCP1 (CUB domain-containing protein 1): listed by ConnectomeDB2025; PMID 31302030
34. DCN (Decorin): listed by Cellinker (via LIANA)
35. ERBB2 (Receptor tyrosine-protein kinase erbB-2): listed by NicheNet v1; predicted
36. F11R (Junctional adhesion molecule A): listed by NicheNet v1; predicted
37. FCN1 (Ficolin-1): listed by NicheNet v1; predicted
38. FKBP1A (Peptidyl-prolyl cis-trans isomerase FKBP1A): listed by Qiao 2014
39. ITGAV+ITGB1: listed by Baccin 2019 (via LIANA)
40. ITGAV+ITGB3: listed by Baccin 2019 (via LIANA)
41. ITGAV+ITGB5: listed by Baccin 2019 (via LIANA)
42. ITGAV+ITGB8: listed by Baccin 2019 (via LIANA)
43. LTBP1 (Latent-transforming growth factor beta-binding protein 1): listed by Qiao 2014
44. LTBP4 (Latent-transforming growth factor beta-binding protein 4): listed by Qiao 2014
45. MCC (Colorectal mutant cancer protein): listed by NicheNet v1; predicted
46. PDGFRA (Platelet-derived growth factor receptor alpha): listed by NicheNet v2
47. RHO (Rhodopsin): listed by NicheNet v1; predicted
48. SCD2: listed by ICELLNET v2; Cytokine: TGF; PMID 14976204
49. TGFBR1+ACVR1: listed by ICELLNET v2; Cytokine: TGF; PMID 29376829
50. TGFBR2+ACVR1: listed by CellPhoneDB v5; Signaling by Transforming growth factor; ligand-receptor
51. TLR2 (Toll-like receptor 2): listed by NicheNet v1; predicted
52. VDR (Vitamin D3 receptor): listed by NicheNet v1; predicted

Ligand: TGFB1
Protein name: Transforming growth factor beta-1 proprotein